# A0A0R4J1T4
Organism: Mus musculus

Receptors in cell-cell communication lists:
Ptprs (Receptor-type tyrosine-protein phosphatase S): listed by OmniPath ligrecextra; PMID 25624497